# Phthalylamide
KEGG compound C06374
Also called: Phthalyl (N substituted) amide

[Properties]
* Formula: C8H6NO3R

[Reactions]
* Phthalylamide + H2O <=> Phthalate + Amine (R05167, EC 3.5.1.79)

[Comment]
* Generic compound in reaction hierarchy

[Cross-references]
* PubChem: 8610
